Neuroglobin (gene NGB, UniProt Q9NPG2, HMDBP08662, locus 14q24.3)

Organism: Homo sapiens
EC: 1.7.-.-
General function: Involved in iron ion binding
Specific function: Involved in oxygen transport in the brain
Domains: Globin (PF00042)

Associated metabolites:
Heme; Oxygen

Gene Ontology:
Function: cation binding; iron ion binding; heme binding; oxygen binding; ion binding; transition metal ion binding; binding; metal ion binding
Process: gas transport; oxygen transport; transport; establishment of localization

References:
PMID 15489334, PMID 12508121, PMID 11029004, PMID 11820779, PMID 11473128, PMID 15036292, PMID 12351835, PMID 12962627